Pathway: biotin biosynthesis
Organism: Porphyromonas gingivalis (strain ATCC BAA-308 / W83)

Class: Cofactor biosynthesis

Member: Malonyl-[acyl-carrier protein] O-methyltransferase, gene bioC (PG_1619), UniProt Q7MUB2, EC 2.1.1.197
  malonyl-[ACP] + S-adenosyl-L-methionine = malonyl-[ACP] methyl ester + S-adenosyl-L-homocysteine [RHEA:17105]
  Evidence for the pathway: by sequence model

Sub-pathway: biotin from 7,8-diaminononanoate
Step 2 of 2: Biotin synthase, gene bioB (PG_2081), UniProt Q7MT97, EC 2.8.1.6
  (4R,5S)-dethiobiotin + (sulfur carrier)-SH + 2 reduced [2Fe-2S]-[ferredoxin] + 2 S-adenosyl-L-methionine = (sulfur carrier)-H + biotin + 2 5'-deoxyadenosine + 2 L-methionine + 2 oxidized [2Fe-2S]-[ferredoxin] [RHEA:22060]
  Cofactors: [4Fe-4S] cluster, [2Fe-2S] cluster
  Evidence for the pathway: by sequence model
